Larocque2014 - Clostridium metabolic network reconstruction (BioModels MODEL1407050000): Glycine, serine and threonine metabolism
Organism: Clostridioides difficile 630
25 reactions.

1. choline dehydrogenase (NAD+) (ID_731), EC 1.1.99.1
   NAD+ + choline → NADH + H+ + betaine aldehyde  (cytosol)

2. betaine aldehyde:NAD+ oxidoreductase (ID_130), EC 1.2.1.8
   H2O + NAD+ + betaine aldehyde → NADH + 2 H+ + glycine betaine  (cytosol)

3. aspartate kinase (ID_495), EC 2.7.2.4
   ATP + L-aspartate → ADP + L-aspartyl-4-phosphate  (cytosol)

4. aspartate-semialdehyde dehydrogenase (ID_52), EC 1.2.1.11
   H+ + NADPH + L-aspartyl-4-phosphate → phosphate + NADP+ + L-aspartate-semialdehyde  (cytosol)

5. homoserine dehydrogenase (NADP+) (ID_165), EC 1.1.1.3
   H+ + NADPH + L-aspartate-semialdehyde → NADP+ + L-homoserine  (cytosol)

6. homoserine kinase (ID_385), EC 2.7.1.39
   ATP + L-homoserine → ADP + O-phospho-L-homoserine  (cytosol)

7. threonine synthase (ID_240), EC 4.2.3.1
   H2O + O-phospho-L-homoserine → phosphate + L-threonine  (cytosol)

8. L-threonine:NAD+ oxidoreductase (ID_627), EC 1.1.1.103
   NAD+ + L-threonine → NADH + H+ + 2-amino-3-oxobutanoate  (cytosol)

9. 2-amino-3-oxobutanoate CoA-ligase (ID_249), EC 2.3.1.29
   CoA + 2-amino-3-oxobutanoate → acetyl-CoA + glycine  (cytosol)

10. Glycine dehydrogenase (aminomethyl-transferring) (ID_753), EC 1.4.4.2
   glycine + H-Gcv-protein-(lipoyl)lysine → CO2 + H-protein-S-(aminomethyldihydrolipoyl)lysine  (cytosol)

11. glycine hydroxymethyltransferase (ID_143), EC 2.1.2.1
   tetrahydrofolate + L-serine ⇌ H2O + 5,10-methylenetetrahydrofolate + glycine  (cytosol)

12. succinyl-CoA:glycine C-succinyltransferase (ID_696), EC 2.3.1.37
   succinyl-CoA + glycine ⇌ CoA + CO2 + 5-aminolevulinate  (cytosol)

13. L-threonine dehydratase (ID_330), EC 4.3.1.19
   L-threonine → ammonia + 2-oxobutanoate  (cytosol)

14. threonine aldolase (ID_557), EC 4.1.2.5
   L-threonine → glycine + acetaldehyde  (cytosol)

15. homoserine dehydrogenase (NAD+) (ID_132), EC 1.1.1.3
   NADH + H+ + L-aspartate-semialdehyde → NAD+ + L-homoserine  (cytosol)

16. choline dehydrogenase (NADP+) (ID_293), EC 1.1.99.1
   NADP+ + choline → H+ + NADPH + betaine aldehyde  (cytosol)

17. 2-O-(6-phospho-alpha-D-mannosyl)-D-glycerate 6-phosphomannohydrolase (ID_124), EC 3.2.1.170
   H2O + 2-O-(6-phospho-alpha-D-mannosyl)-D-glycerate ⇌ D-mannose 6-phosphate + D-glycerate  (cytosol)

18. glycerate kinase (ID_611), EC 2.7.1.31
   ATP + D-glycerate → ADP + 3-phospho-D-glycerate  (cytosol)

19. phosphoglycerate dehydrogenase (ID_453), EC 1.1.1.95
   NAD+ + 3-phospho-D-glycerate → NADH + H+ + 3-phospho-hydroxypyruvate  (cytosol)

20. 3-phospho-L-serinephosphoserine transaminase (ID_667), EC 2.6.1.52
   L-glutamate + 3-phospho-hydroxypyruvate → 2-oxoglutarate + 3-phospho-L-serine  (cytosol)

21. phosphoserine phosphatase (ID_283), EC 3.1.3.3
   H2O + 3-phospho-L-serine → phosphate + L-serine  (cytosol)

22. serine racemase (ID_745), EC 5.1.1.18
   L-serine ⇌ D-serine  (cytosol)

23. D-serine ammonia-lyase (ID_502), EC 4.3.1.18
   D-serine → pyruvate + ammonia  (cytosol)

24. L-serine ammonia-lyase (ID_320), EC 4.3.1.17
   L-serine → pyruvate + ammonia  (cytosol)

25. L-cysteinylglycine dipeptidase (ID_537), EC 3.4.11.1
   H2O + cys-gly → glycine + L-cysteine  (cytosol)